# The Proline/Amino Acid Permease (PAAP) Family (TC 2.A.120)

Transporter Classification Database family. Class 2: Electrochemical Potential-driven Transporters; subclass 2.A: Porters (uniporters, symporters, antiporters). Superfamily: APC Superfamily. 14 transport systems.

2.A.120.1.1  Putative permease of 349 aas
Example: PP of Staphylococcus epidermidis [Bacteria, Firmicutes]
Protein: Q8CR56 - Uncharacterized protein - Staphylococcus epidermidis (strain ATCC 12228) - 10 TMS

2.A.120.1.2  Putative permease of 372 aas
Example: PP of Coprococcus catus [Bacteria, Firmicutes]
Protein: D4J4W2 - Uncharacterized membrane protein - Coprococcus catus GD/7 - 10 TMS

2.A.120.1.3  Putative permease of 496 aas
Example: PP of Clostridium botulinum [Bacteria, Firmicutes]
Protein: B1KVI2 - Putative membrane protein - Clostridium botulinum (strain Loch Maree / Type A3) - 10 TMS

2.A.120.1.4  Putative permease of 378 aas
Example: PP of Sphingopyxis alaskensis [Bacteria, Proteobacteria]
Protein: Q1GT48 - Uncharacterized membrane protein-like protein - Sphingopyxis alaskensis (strain DSM 13593 / LMG 18877 / RB2256) - 10 TMS

2.A.120.1.5  Putative permease of 378 aas
Example: PP of Pyrococcus horikoshii [Archaea, Euryarchaeota]
Protein: PH_RS00630 (O57877) - Putative uncharacterized protein PH0137 - Pyrococcus horikoshii (strain ATCC 700860 / DSM 12428 / JCM 9974 / NBRC 100139 / OT-3) - 10 TMS

2.A.120.1.6  Putative permease of 326 aas
Example: PP of Caldicellulosiruptor kristjanssonii [Bacteria, Firmicutes]
Protein: E4S4C4 - Uncharacterized membrane protein - Caldicellulosiruptor kristjanssonii (strain ATCC 700853 / DSM 12137 / I77R1B) - 10 TMS

2.A.120.1.7  Putative permease of 358 aas
Example: PP of Desulfotomaculum acetoxidans [Bacteria, Firmicutes]
Protein: C8W054 - Putative membrane protein - Desulfotomaculum acetoxidans (strain ATCC 49208 / DSM 771 / VKM B-1644) - 10 TMS

2.A.120.1.8  Putative permease of 355 aas
Example: PP of Staphylococcus carnosus [Bacteria, Firmicutes]
Protein: B9DKA7 - Putative membrane protein - Staphylococcus carnosus (strain TM300) - 10 TMS

2.A.120.1.9  Putative amino acid transporter, YyaD, which possibly plays a role in sporulation.
Example: YyaD of Bacillus subtilis [Bacteria, Firmicutes]
Substrates: alpha-amino acid
Protein: yyaD (P37520) - Uncharacterized protein YyaD - Bacillus subtilis (strain 168) - 10 TMS

2.A.120.1.10  Putative amino acid transporter, YkvI
Example: YkvI of Bacillus subtilis [Bacteria, Firmicutes]
Protein: ykvI (O31674) - Uncharacterized membrane protein YkvI - Bacillus subtilis (strain 168) - 10 TMS - Cell membrane / Multi-pass membrane protein

2.A.120.1.11  Putative amino acid uptake porter of 700 aas, BrkK, with a C-terminal Lactamase B domain.
Example: BrkK of Eubacterium brachy [Bacteria, Firmicutes]
Substrates: alpha-amino acid
Protein: V1CIA4 - Metallo-beta-lactamase domain protein - Eubacterium brachy ATCC 33089 - 11 TMS

2.A.120.1.12  Putative alanine:sodium symporter
Example: Putative transporter of Mogibacterium sp. [Bacteria, Firmicutes]
Substrates: sodium(1+), alanine
Protein: J6H8T7 - Sodium:alanine symporter domain protein - Mogibacterium sp. CM50 - 10 TMS

2.A.120.1.13  Uncharacterized protein
Example: UP of Caldivirga maquilingensis [Archaea, Crenarchaeota]
Protein: A8MA30 - Putative uncharacterized protein - Caldivirga maquilingensis (strain ATCC 700844 / DSM 13496 / JCM 10307 / IC-167) - 10 TMS

2.A.120.1.14  Proline transporter, ProT, of 355 aas and 10 TMSs in a 2 + 3 + 2 + 3 TMS arrangement. It is a major proline uptake transporter in S. aureus and is required for infection in skin and soft tissues. In minimal medium it is the major proline uptake porter (Lehman et al. 2023). Its ortholog in S. carnosis (TC# 2.A.120.1.8) is 71% identical to this protein.
Example: Bacteria Bacillota ProT of Staphylococcus aureus
Substrates: L-proline
Protein: ARG45194 - ARG45194.1 hypothetical protein B7H15_03660 - Staphylococcus aureus - 10 TMS